# H3BM21
Organism: Homo sapiens

Ligands in cell-cell communication lists:
- ADAM15 (Disintegrin and metalloproteinase domain-containing protein 15): listed by OmniPath ligrecextra
- ADAM23 (Disintegrin and metalloproteinase domain-containing protein 23): listed by OmniPath ligrecextra
- ANGPTL3 (Angiopoietin-related protein 3): listed by OmniPath ligrecextra
- CCN1 (CCN family member 1): listed by OmniPath ligrecextra
- COL1A2 (Collagen alpha-2(I) chain): listed by OmniPath ligrecextra
- FBLN2 (Fibulin-2): listed by OmniPath ligrecextra
- FBN1 (Fibrillin-1): listed by OmniPath ligrecextra
- FN1 (Fibronectin): listed by OmniPath ligrecextra
- ITGB3BP (Centromere protein R): listed by OmniPath ligrecextra
- MFGE8 (Lactadherin): listed by OmniPath ligrecextra
- NID1 (Nidogen-1): listed by OmniPath ligrecextra
- TGM2 (Protein-glutamine gamma-glutamyltransferase 2): listed by OmniPath ligrecextra; PMID 19643138
- VTN (Vitronectin): listed by OmniPath ligrecextra